Causal activity model. Organism: Danio rerio.

1. calcium channel activity, enabled by calhm1a [PMID 32832630]
   occurs in: plasma membrane [PMID 32832630]

Gene products: calhm1a

Model: ZDB-PUB-200825-8 calhm1 Drer